A lipid-related gene of Arabidopsis thaliana (LIPID MAPS Proteome Database).

Disruption Phenotype: Reduced trichome production on cauline leaves, stem branches and sepals. {ECO:0000269 PubMed:17507408}.
Function: Probable transcription factor required for the initiation of inflorescence trichomes in response to gibberellin and cytokin. Is not involved in the regulation of trichome branching. Is functionally equivalent to ZFP5. {ECO:0000269 PubMed:17507408}.
Induction: By cytokinin and gibberellin. {ECO:0000269 PubMed:17507408}.
Similarity: Contains 1 C2H2-type zinc finger. {ECO:0000255 PROSITE-ProRule:PRU00042}.
Tissue Specificity: Expressed in inflorescence meristems, floral meristems and stem epidermis. {ECO:0000269 PubMed:17507408}.
GO function: metal ion binding (IEA); sequence-specific DNA binding transcription factor activity (ISS)
GO process: regulation of transcription, DNA-templated (TAS); response to cytokinin (IMP); response to gibberellin (IMP); transcription, DNA-templated (IEA); trichome differentiation (IMP)

This is GIS2, protein GLABROUS INFLORESCENCE STEMS 2 (Arabidopsis thaliana).